A human signalling or metabolic network element (an asterisk marks a variant)

Definition
Ca2+(cyto) -> CALM == CAMK

Steps
1. Ca2+(cyto) (Calcium cation) activates CALM (CALM1, CALM2, CALM3).
2. CALM forms a complex with CAMK (((CAMK1, CAMK1D, CAMK1G), (CAMK2A, CAMK2B, CAMK2D, CAMK2G), (CAMKK1, CAMKK2), CAMK4, (MYLK, MYLK2, MYLK3, MYLK4), (PHKG1, PHKG2))).

Metabolites
* Calcium cation (C00076)

Genes
* CALM1; calmodulin 1 (GeneID 801)
* CALM2; calmodulin 2 (GeneID 805)
* CALM3; calmodulin 3 (GeneID 808)
* CAMK1; calcium/calmodulin dependent protein kinase I (GeneID 8536)
* CAMK1D; calcium/calmodulin dependent protein kinase ID (GeneID 57118)
* CAMK1G; calcium/calmodulin dependent protein kinase IG (GeneID 57172)
* CAMK2A; calcium/calmodulin dependent protein kinase II alpha (GeneID 815)
* CAMK2B; calcium/calmodulin dependent protein kinase II beta (GeneID 816)
* CAMK2D; calcium/calmodulin dependent protein kinase II delta (GeneID 817)
* CAMK2G; calcium/calmodulin dependent protein kinase II gamma (GeneID 818)
* CAMKK1; calcium/calmodulin dependent protein kinase kinase 1 (GeneID 84254)
* CAMKK2; calcium/calmodulin dependent protein kinase kinase 2 (GeneID 10645)
* CAMK4; calcium/calmodulin dependent protein kinase IV (GeneID 814)
* MYLK; myosin light chain kinase (GeneID 4638)
* MYLK2; myosin light chain kinase 2 (GeneID 85366)
* MYLK3; myosin light chain kinase 3 (GeneID 91807)
* MYLK4; myosin light chain kinase family member 4 (GeneID 340156)
* PHKG1; phosphorylase kinase catalytic subunit gamma 1 (GeneID 5260)
* PHKG2; phosphorylase kinase catalytic subunit gamma 2 (GeneID 5261)

The network described above: Ca2+/CAM-CAMK signaling pathway
KEGG network element N01648, Homo sapiens
Type: Reference

Network maps
* Calcium signaling (nt06528)

Pathways
* Calcium signaling pathway (hsa04020)

References
* Swulius MT and Waxham MN. Ca(2+)/calmodulin-dependent protein kinases. Cell Mol Life Sci 65:2637-57 (2008) PMID:18463790
